BioModels BIOMD0000000871, file MA-p52-IkBd-Fig3B.xml: NIK-dependent p100 processing into p52 with RelB binding and IkBd degradation, mass action, SBML 2v4

Organism: Homo sapiens

This model represents NIK-dependent p100 processing into p52 followed by binding to RelB and NIK-dependent IkBd degradation. This model assesses the impact of substrate complex competition on RelB-p52.

Compartments: compartment (size 1)

Species
- p100: initial 0; UniProt Q00653 NFKB2
- p52: initial 0; UniProt Q00653 NFKB2
- NIK: initial 10; UniProt Q99558 MAP3K14
- IkBd: initial 0; UniProt Q00653 NFKB2
- IkBd:NIK: symbol IkBd_NIK; initial 0; UniProt Q00653 NFKB2; UniProt Q99558 MAP3K14
- p100:NIK: symbol p100_NIK; initial 0; UniProt Q99558 MAP3K14; UniProt Q00653 NFKB2
- RelB: initial 0; UniProt Q01201 RELB
- RelB:p52: symbol RelB_p52; initial 0; UniProt Q00653 NFKB2; UniProt Q01201 RELB

Reactions
1. p100 mRNA Expressions: (nothing) => p100
   rate = compartment * Canonical_pathway_activation(k, canon, Kd)
   with k = 1000, Kd = 50
2. p100 processing: p100:NIK => p52 + NIK
   rate = compartment * k1 * p100_NIK
   with k1 = 0.05
3. p52 degradation: p52 => (nothing)
   rate = compartment * k1 * p52
   with k1 = 0.0228
4. p100 degradation: p100 => (nothing)
   rate = compartment * k1 * p100
   with k1 = 0.00038
5. p100 dimerization: 2 p100 <=> IkBd
   rate = compartment * (k1 * p100^2 - k2 * IkBd)
   with k1 = 1.6e-05, k2 = 0.00024
6. IkBd degradation: IkBd => (nothing)
   rate = compartment * k1 * IkBd
   with k1 = 0.00038
7. IkBd degradation by NIK: IkBd:NIK => NIK
   rate = compartment * k1 * IkBd_NIK
   with k1 = 0.05
8. p100 NIK binding: p100 + NIK <=> p100:NIK
   rate = compartment * (k1 * p100 * NIK - k2 * p100_NIK)
   with k1 = 0.005, k2 = 0.00024
9. IkBd NIK binding: IkBd + NIK <=> IkBd:NIK
   rate = compartment * (k1 * IkBd * NIK - k2 * IkBd_NIK)
   with k1 = 0.005, k2 = 0.00024
10. RelB Expression: (nothing) => RelB
   rate = compartment * Canonical_pathway_activation(k, canon, Kd)
   with k = 42, Kd = 50
11. RelB p52 Binding: RelB + p52 <=> RelB:p52
   rate = compartment * (k1 * RelB * p52 - k2 * RelB_p52)
   with k1 = 0.00096, k2 = 0.00144
12. RelB:p52 degradation: RelB:p52 => (nothing)
   rate = compartment * k1 * RelB_p52
   with k1 = 0.00038
13. RelB degradation: RelB => (nothing)
   rate = compartment * k1 * RelB
   with k1 = 0.0228

Functions
- Canonical_pathway_activation(k, canon, Kd) = k * canon / (Kd + canon)

Parameters
canon = 1